Organism: Homo sapiens
Source: PhosphoSitePlus regulatory sites

Modified sites with a known effect (15):
- S4 phosphorylation: ____MAMsSGGSGGG | function: molecular association, regulation; intracellular localization | protein binding: coilin (induced) | PMID 24602413
- S18 phosphorylation: GVPEQEDsVLFRRGT | function: molecular association, regulation; intracellular localization | protein binding: coilin (induced) | PMID 24602413
- T25 phosphorylation: SVLFRRGtGQSDDSD | function: molecular association, regulation; intracellular localization | protein binding: coilin (induced) | PMID 24602413
- S28 phosphorylation: FRRGTGQsDDSDIWD | domain SMN | function: activity, induced; molecular association, regulation; intracellular localization | protein binding: coilin (induced); SMN (induced) | PMID 15592453; 20878088; 24602413
- S31 phosphorylation: GTGQSDDsDIWDDTA | domain SMN | function: activity, induced; molecular association, regulation; intracellular localization | protein binding: coilin (induced); SMN (induced) | PMID 15592453; 20878088; 24602413
- S49 phosphorylation: AYDKAVAsFKHALKN | domain SMN | function: molecular association, regulation; protein conformation | process: cell growth, induced | protein binding: SMN (induced) | PMID 34161763
- S63 phosphorylation: NGDICETsGKPKTTP | domain SMN | function: molecular association, regulation; protein conformation | process: cell growth, induced | protein binding: SMN (induced) | PMID 34161763
- T68 phosphorylation: ETSGKPKtTPKRKPA | domain SMN | function: molecular association, regulation; intracellular localization | protein binding: coilin (induced) | PMID 24602413
- T85 phosphorylation: NKSQKKNtAASLQQW | domain SMN | function: molecular association, regulation; intracellular localization | protein binding: SIP1 (disrupted); coilin (induced); GEMIN8 (disrupted) | PMID 21609790; 24602413
- S88 phosphorylation: QKKNTAAsLQQWKVG | domain SMN | function: molecular association, regulation; intracellular localization | protein binding: coilin (induced) | PMID 24602413
- Y109 phosphorylation: WSEDGCIyPATIASI | domain SMN | function: molecular association, regulation; intracellular localization | protein binding: coilin (induced) | PMID 24602413
- Y127 phosphorylation: RETCVVVyTGYGNRE | domain SMN | function: molecular association, regulation; intracellular localization | protein binding: coilin (induced) | PMID 24602413
- Y130 phosphorylation: CVVVYTGyGNREEQN | domain SMN | function: molecular association, regulation; intracellular localization | protein binding: coilin (induced) | PMID 24602413
- S180 phosphorylation: SRSPGNKsDNIKPKS | domain SMN | function: molecular association, regulation; intracellular localization | protein binding: coilin (induced) | PMID 24602413
- S187 phosphorylation: SDNIKPKsAPWNSFL | domain SMN | function: molecular association, regulation | protein binding: SIP1 (disrupted); GEMIN8 (disrupted) | PMID 21609790

Protein: SMN1 (survival of motor neuron 1, telomeric)
Protein type: RNA processing; RNA-binding
UniProt: Q16637
